EC 1.1.3.38: vanillyl-alcohol oxidase (BRENDA) (part 2 of 3)
Reaction: Vanillyl alcohol + O2 = Vanillin + H2O2
kcat in Penicillium simplicissimum: 0.019 s-1 for 2-methyl-p-cresol (pH 7.5, 25°C, mutant enzyme E502G) [van den Heuvel 2004]; 0.02 s-1 for creosol (pH 7.5, 25°C, wild-type enzyme) [van den Heuvel 2004]; 0.02 s-1 for creosol (pH 10, 25°C, mutant enzyme E502G) [van den Heuvel 2004]; 0.02 s-1 for creosol (pH 10, 25°C, mutant enzyme I238T) [van den Heuvel 2004]; 0.02 s-1 for 2-methyl-p-cresol (pH 10, 25°C, mutant enzyme I238T) [van den Heuvel 2004]; 0.021 s-1 for creosol (pH 10, 25°C, mutant enzyme I237T/M437L) [van den Heuvel 2004]; 0.022 s-1 for creosol (pH 8, 25°C, mutant enzyme I238T) [van den Heuvel 2004]; 0.023 s-1 for 2-methyl-p-cresol (pH 10, 25°C, mutant enzyme T505S) [van den Heuvel 2004]; 0.025 s-1 for 2-methyl-p-cresol (pH 7.5, 25°C, mutant enzyme T505S) [van den Heuvel 2004]; 0.028 s-1 for 2-methyl-p-cresol (pH 10, 25°C, mutant enzyme E502G) [van den Heuvel 2004]; 0.031 s-1 for 2-methyl-p-cresol (pH 7.5, 25°C, wild-type enzyme) [van den Heuvel 2004]; 0.032 s-1 for 2-methyl-p-cresol (pH 7.5, 25°C, mutant enzyme F454Y) [van den Heuvel 2004]; 0.046 s-1 for 2-amino-p-cresol (pH 10, 25°C, mutant enzyme T505S) [van den Heuvel 2004]; 0.047 s-1 for 2-amino-p-cresol (pH 10, 25°C, mutant enzyme F454Y) [van den Heuvel 2004]; 0.063 s-1 for 2-methyl-p-cresol (pH 7.5, 25°C, mutant enzyme I238T) [van den Heuvel 2004]; 0.07 s-1 for creosol (pH 10, 25°C, mutant enzyme I238T) [van den Heuvel 2004]; 0.076 s-1 for 2-amino-p-cresol (pH 10, 25°C, mutant enzyme E502G) [van den Heuvel 2004]; 0.079 s-1 for 2-amino-p-cresol (pH 7.5, 25°C, mutant enzyme I238T) [van den Heuvel 2004]; 0.082 s-1 for 2-amino-p-cresol (pH 7.5, 25°C, mutant enzyme F454Y) [van den Heuvel 2004]; 0.086 s-1 for 2-amino-p-cresol (pH 10, 25°C, mutant enzyme I238T) [van den Heuvel 2004]; 0.087 s-1 for 2-amino-p-cresol (pH 7.5, 25°C, mutant enzyme T505S) [van den Heuvel 2004]; 0.09 s-1 for creosol (pH 10, 25°C, mutant enzyme E502G) [van den Heuvel 2004]; 0.099 s-1 for 2-amino-p-cresol (pH 7.5, 25°C, mutant enzyme E502G) [van den Heuvel 2004]; 0.1 s-1 for eugenol (pH 10, 25°C, mutant enzyme E502G) [van den Heuvel 2004]; 0.1 s-1 for creosol (pH 10, 25°C, mutant enzyme F454Y) [van den Heuvel 2004]; 0.1 s-1 for creosol (pH 10, 25°C, mutant enzyme T505S) [van den Heuvel 2004]; 0.1 s-1 for creosol (pH 7.5, 25°C, mutant enzyme E502G) [van den Heuvel 2004]; 0.12 s-1 for creosol (pH 7.5, 25°C, mutant enzyme T505S) [van den Heuvel 2004]; 0.14 s-1 for creosol (pH 7.5, 25°C, mutant enzyme F454Y) [van den Heuvel 2004]
kcat in Penicillium simplicissimum: 0.17 s-1 for eugenol (pH 7.5, 25°C, mutant enzyme E502G) [van den Heuvel 2004]; 0.17 s-1 for creosol (pH 7.5, 25°C, mutant enzyme I238T) [van den Heuvel 2004]; 0.21 s-1 for Vanillyl alcohol (pH 7.5, 25°C, mutant enzyme T505S) [van den Heuvel 2004]; 0.22 s-1 for Vanillyl alcohol (pH 7.5, 25°C, mutant enzyme E502G) [van den Heuvel 2004]; 0.23 s-1 for eugenol (pH 10, 25°C, mutant enzyme F454Y) [van den Heuvel 2004]; 0.25 s-1 for Vanillyl alcohol (pH 7.5, 25°C, mutant enzyme F454Y) [van den Heuvel 2004]; 0.3 s-1 for Vanillyl alcohol (pH 10, 25°C, mutant enzyme E502G) [van den Heuvel 2004]; 0.39 s-1 for Vanillyl alcohol (pH 7.5, 25°C, mutant enzyme I238T) [van den Heuvel 2004]; 0.5 s-1 for eugenol (pH 7.5, 25°C, mutant enzyme F454Y) [van den Heuvel 2004]; 0.55 s-1 for eugenol (pH 10, 25°C, mutant enzyme T505S) [van den Heuvel 2004]; 0.6 s-1 for eugenol (pH 10, 25°C, mutant enzyme I238T) [van den Heuvel 2004]; 0.65 s-1 for eugenol (pH 7.5, 25°C, mutant enzyme T505S) [van den Heuvel 2004]; 0.67 s-1 for Vanillyl alcohol (pH 10, 25°C, mutant enzyme T505S) [van den Heuvel 2004]; 0.71 s-1 for Vanillyl alcohol (pH 10, 25°C, mutant enzyme F454Y) [van den Heuvel 2004]; 0.8 s-1 for eugenol (pH 7.5, 25°C, mutant enzyme I238T) [van den Heuvel 2004]; 1.1 s-1 for 4-(Methoxymethyl)phenol (pH 7.5, 25°C, mutant enzyme E502G) [van den Heuvel 2004]; 1.2 s-1 for 4-(Methoxymethyl)phenol (pH 10, 25°C, mutant enzyme E502G) [van den Heuvel 2004]; 1.4 s-1 for Vanillyl alcohol (pH 10, 25°C, mutant enzyme I238T) [van den Heuvel 2004]; 1.6 s-1 for Vanillyl alcohol (pH 7.5, 25°C, wild-type enzyme) [van den Heuvel 2004]; 2.1 s-1 for 4-(Methoxymethyl)phenol (pH 7.5, 25°C, mutant enzyme F454Y) [van den Heuvel 2004]; 2.1 s-1 for 4-(Methoxymethyl)phenol (pH 7.5, 25°C, mutant enzyme I238T) [van den Heuvel 2004]; 2.3 s-1 for 4-(Methoxymethyl)phenol (pH 7.5, 25°C, mutant enzyme T505S) [van den Heuvel 2004]; 2.4 s-1 for Vanillyl alcohol (pH 10, 25°C, wild-type enzyme) [van den Heuvel 2004]; 3 s-1 for 4-(Methoxymethyl)phenol (pH 10, 25°C, mutant enzyme I238T) [van den Heuvel 2004]; 3.1 s-1 for 4-(Methoxymethyl)phenol (pH 7.5, 25°C, wild-type enzyme) [van den Heuvel 2004]; 3.4 s-1 for 4-(Methoxymethyl)phenol (pH 10, 25°C, mutant enzyme F454Y) [van den Heuvel 2004]; 3.6 s-1 for 4-(Methoxymethyl)phenol (pH 10, 25°C, mutant enzyme T505S) [van den Heuvel 2004]; 3.9 s-1 for 4-(Methoxymethyl)phenol (pH 10, 25°C, wild-type enzyme) [van den Heuvel 2004]; 14 s-1 for eugenol (pH 7.5, 25°C, wild-type enzyme) [van den Heuvel 2004]
kcat in Penicillium simplicissimum: 39 s-1 for eugenol (pH 10, 25°C, wild-type enzyme) [van den Heuvel 2004]; 0.02 s-1 for 4-(Methoxymethyl)phenol (pH 7.5, 25°C, mutant enzyme D170A/T457E) [van den Heuvel 2000c]; 0.05 s-1 for 4-(Methoxymethyl)phenol (pH 7.5, 25°C, mutant enzyme D170S/T457E) [van den Heuvel 2000c]; 1.3 s-1 for 4-(Methoxymethyl)phenol (pH 7.5, 25°C, mutant enzyme T457E) [van den Heuvel 2000c]; 3.1 s-1 for 4-(Methoxymethyl)phenol (pH 7.5, 25°Cm wild-type enzyme) [van den Heuvel 2000c]; 2.6 s-1 for Vanillyl alcohol (wild type enzyme, at pH 7.5 and 25°C) [Ewing 2016a]; 2.6 s-1 for 4-Ethylphenol (wild type enzyme, at pH 7.5 and 25°C) [Ewing 2016a]; 11 s-1 for eugenol (wild type enzyme, at pH 7.5 and 25°C) [Ewing 2016a]; 0.042 s-1 for Vanillyl alcohol (mutant Y108F, pH 7.5, 25°C) [Ewing 2017]; 0.055 s-1 for Vanillyl alcohol (mutant Y503F, pH 7.5, 25°C) [Ewing 2017]; 0.13 s-1 for chavicol (mutant Y108F/Y503F, pH 7.5, 25°C) [Ewing 2017]; 2.6 s-1 for Vanillyl alcohol (wild-type, pH 7.5, 25°C) [Ewing 2017]; 3.3 s-1 for chavicol (mutant Y503F, pH 7.5, 25°C) [Ewing 2017]; 3.4 s-1 for chavicol (mutant Y108F, pH 7.5, 25°C) [Ewing 2017]; 7.4 s-1 for chavicol (wild-type, pH 7.5, 25°C) [Ewing 2017]; 2.5 s-1 for Vanillyl alcohol (His-tagged recombinant enzyme, pH 7.5, 25°C) [Ewing 2018]; 3.7 s-1 for 4-cyclopentylphenol (His-tagged recombinant enzyme, pH 7.5, 25°C) [Ewing 2018]
kcat/KM in Penicillium simplicissimum: 17 mM-1 s-1 for Vanillyl alcohol (wild type enzyme, at pH 7.5 and 25°C) [Ewing 2016a]; 217 mM-1 s-1 for 4-Ethylphenol (wild type enzyme, at pH 7.5 and 25°C) [Ewing 2016a]; 2821 mM-1 s-1 for eugenol (wild type enzyme, at pH 7.5 and 25°C) [Ewing 2016a]; 0.024 mM-1 s-1 for Vanillyl alcohol (mutant Y108F, pH 7.5, 25°C) [Ewing 2017]; 0.056 mM-1 s-1 for Vanillyl alcohol (mutant Y503F, pH 7.5, 25°C) [Ewing 2017]; 1.8 mM-1 s-1 for chavicol (mutant Y108F/Y503F, pH 7.5, 25°C) [Ewing 2017]; 17 mM-1 s-1 for Vanillyl alcohol (wild-type, pH 7.5, 25°C) [Ewing 2017]; 51 mM-1 s-1 for chavicol (mutant Y108F, pH 7.5, 25°C) [Ewing 2017]; 157 mM-1 s-1 for chavicol (mutant Y503F, pH 7.5, 25°C) [Ewing 2017]; 1138 mM-1 s-1 for chavicol (wild-type, pH 7.5, 25°C) [Ewing 2017]; 19 mM-1 s-1 for Vanillyl alcohol (His-tagged recombinant enzyme, pH 7.5, 25°C) [Ewing 2018]
Specific activity in Penicillium simplicissimum: 2.13 µmol/min/mg [De Jong 1992]
Function in Penicillium simplicissimum: metabolism (tyrosine residues Tyr-108 and Tyr-503 are positioned to facilitate deprotonation of substrate's phenol groups. The reduction of VAOA by chavicol or vanillyl alcohol occurs at two different rates: kobs1, which corresponds to its reaction with the deprotonated form of the substrate, and kobs2, which corresponds to its reaction with the protonated form of the substrate. In mutants Y108F, Y503F, and Y108F/Y503F, the relative contribution of kobs2 to the reduction is larger than in wild-type VAOA) [Ewing 2017]; metabolism (identification of a gated entry and exit path at the subunit interface of VAO for small phenolic ligands. The residues Met192, Met195 and Glu464 form a portal in this path. Residues His466 and Tyr503 act as concierges, obstructing the path to the active site for phenolic substrates once substrate is bound. An additional, different entry and exit path for dioxygen and hydrogen peroxide at the interface of the two domains of VAO exists. Tyr51 in this path could assist reduced flavin oxidation in VAO) [Gygli 2017]
Localisation in Penicillium simplicissimum: cytosol (dual location: in peroxisomes and in cytosol) [Fraaije 1998a]; peroxisome (dual location: in peroxisomes and in cytosol) [Fraaije 1998a]
Source tissue in Penicillium simplicissimum: culture condition:veratryl alcohol-grown cell (sole source of carbon and energy) [De Jong 1992]; culture condition:4-(methoxymethyl)phenol-grown cell [Fraaije 1998a]; culture condition:veratryl alcohol-grown cell [Fraaije 1998a]
Post-translational modification in Penicillium simplicissimum: flavoprotein (covalent flavinylation of vanillyl-alcohol oxidase is an autocatalytic process) [Jin 2008]
Variants in Penicillium simplicissimum: D170A (only 50% of the FAD is covalently bound. With vanilly alcohol, eugenol, and 4-(methoxymethyl)phenol the mutant enzyme is more than 1000fold less active than the wild-type enzyme) [van den Heuvel 2001a]; D170A/T457E (produces (S)-1-(4'-hydroxyphenyl)ethanol from 4-ethylphenol. The wild-type enzyme produces (R)-1-(4'-hydroxyphenyl)ethanol) [van den Heuvel 2001a]; D170E (with vanilly alcohol, eugenol, and 4-(methoxymethyl)phenol the mutant enzyme is 5-fold to 100fold less active than the wild-type enzyme) [van den Heuvel 2001a]; D170N (no FAD is covalently bound. With vanilly alcohol, eugenol, and 4-(methoxymethyl)phenol the mutant enzyme is more than 1000fold less active than the wild-type enzyme) [van den Heuvel 2001a]; D170S (with vanilly alcohol, eugenol, and 4-(methoxymethyl)phenol the mutant enzyme is more than 1000fold less active than the wild-type enzyme) [van den Heuvel 2001a]; D170S/T457E (produces (S)-1-(4'-hydroxyphenyl)ethanol from 4-ethylphenol. The wild-type enzyme produces (R)-1-(4'-hydroxyphenyl)ethanol) [van den Heuvel 2001a]; D170E (substrate preference is similar to wild-type enzyme, as the wild-type enzyme the mutant enzyme favors the production of alkenes) [van den Heuvel 2000a]; D170S (most active with branched-chain 4-alkylphenol, mutant enzyme favors the formation of alcohols) [van den Heuvel 2000a]; H422A (mutant enzyme retains activity, turnover rates decrease by 1 order of magnitude. Mutant enzyme is still able to form a stable binary complex of reduced enzyme and a quinone methide product intermediate, a crucial step during vanillyl-alcohol oxidase-mediated catalysis. Although mutation prevents covalent linkage of FAD, mutant enzyme contains tightly bound FAD) [Fraaije 1999]; H422C (mutant enzyme retains activity, turnover rates decrease by 1 order of magnitude. Although mutation prevents covalent linkage of FAD, mutant enzyme contains tightly bound FAD) [Fraaije 1999]; H422T (mutant enzyme retains activity, turnover rates decrease by 1 order of magnitude. Although mutation prevents covalent linkage of FAD, mutant enzyme contains tightly bound FAD) [Fraaije 1999]; D170A (3100fold decrease in turnover-number for for 4-(methoxymethyl)phenol) [van den Heuvel 2000b]; D170E (2fold increase in KM-value for for 4-(methoxymethyl)phenol, 2.1fold increase in Km-value for vanillyl alcohol, 2fold decrease in KM-value for eugenol as compared to wild-type enzyme.442fold decrease in turnover-number for for 4-(methoxymethyl)phenol, 2.5fold decrease in turnover-number for vanillyl alcohol, 51.5fold decrease in turnover-number for eugenol as compared to wild-type enzyme.Redox potential of mutant enzyme, + 6 mV, is decreased compared to wild-type enzyme, 55 mV) [van den Heuvel 2000b]
Variants in Penicillium simplicissimum: D170N (1550fold decrease in turnover-number for for 4-(methoxymethyl)phenol) [van den Heuvel 2000b]; D170S (2fold decrease in KM-value for eugenol as compared to wild-type enzyme.1290fold decrease in turnover-number for for 4-(methoxymethyl)phenol, 825fold decrease in turnover-number for vanillyl alcohol, 1750fold decrease in turnover-number for eugenol as compared to wild-type enzyme. Redox potential of mutant enzyme, -91 mV, is decreased compared to wild-type enzyme, 55 mV) [van den Heuvel 2000b]; H61T (in the mutant enzyme the covalent His-C8alpha-flavin linkage is not formed, while the enzyme is still able to bind FAD and perform catalysis. The mutant enzyme is about 10fold less active with 4-(methoxymethyl)phenol than the wild-type enzyme. Crystal structure of both the holo and apo form of H61T are highly similar to the structure of the wild-type enzyme) [Fraaije 2000]; H61T (FAD-free apoenzyme H61T mainly exists as a dimeric species of 126000 Da. Binding of FAD to apoH61T rapidly restores enzyme activity and induces octamerization) [Tahallah 2002]; E502G (the octamer/dimer ratio is 1:10. The catalytic efficiency of the mutant is significantly increased for ortho-substituted 4-methylphenols) [van den Heuvel 2004]; F454Y (as for wild-type enzyme the octamer/dimer ratio of the mutant enzyme is 1.5:1. The catalytic efficiency of the mutant is significantly increased for ortho-substituted 4-methylphenols) [van den Heuvel 2004]; I238T (the octamer/dimer ratio is 4:1. The catalytic efficiency of the mutant is significantly increased for ortho-substituted 4-methylphenols) [van den Heuvel 2004]; T505S (as for wild-type enzyme the octamer/dimer ratio of the mutant enzyme is 1.5:1) [van den Heuvel 2004]; exchange of a loop at the dimer-dimer interface in octameric vanillin oxidase that is not present in dimeric EUGO. A vanillin oxidase variant where the loop was deleted, loopless VAO, exclusively forms dimers. Introduction of the loop into EUGO is not sufficient to induce its octamerization. Neither variant displays major changes in its catalytic properties as compared to the wild-type enzyme [Ewing 2016b]; Y108F (deprotonation of the substrate's phenol group is impaired) [Ewing 2017]; Y108F/Y503F (deprotonation of the substrate's phenol group is impaired) [Ewing 2017]; Y503F (deprotonation of the substrate's phenol group is impaired) [Ewing 2017]; C470L (mutant displays similar activity to the wild-type enzyme with the substrates vanillyl alcohol, chavicol aund eugenol, but no activity with linear 4-alkylphenols) [Ewing 2018]
Variants in Penicillium simplicissimum: F424G (mutant does not contain any flavin after purification) [Ewing 2018]; I468V (mutant displays similar activity to the wild-type enzyme with the substrates vanillyl alcohol, chavicol aund eugenol, but no activity with linear 4-alkylphenols) [Ewing 2018]; L316M (mutant displays substrate specificity profile similar to wild-type) [Ewing 2018]; T457Q (mutant shows about 3fold increased activity towards vanillyl alcohol, but decrease in activity with all other substrates) [Ewing 2018]; T459I (mutant displays substrate specificity profile similar to wild-type) [Ewing 2018]
Subunits in Penicillium simplicissimum: octamer (8 * 65000, SDS-PAGE) [De Jong 1992]; x * 62915, calculation from nucleotide sequence [Benen 1998]; FAD-free apoenzyme H61T mainly exists as a dimeric species of 126000 Da. Binding of FAD to apoH61T rapidly restores enzyme activity and induces octamerization [Tahallah 2002]; octamer (8 * 62742, mutant enzyme H61T, apo-H61T: 15% octamer and 85% dimer, H61T + FAD: 78% octamer + 22% dimer, nanoelectrospray mass spectrometry) [Tahallah 2002]; octamer (8 * 63561, wild-type enzyme, 86% of the enzyme axists as octamer and 14% as dimer, nanoelectrospray mass spectrometry) [Tahallah 2002]; octamer/dimer ratio is 1.5:1 for wild-type enzyme and mutant enzymes F454Y and T505S. For I238T the octamer/dimer ratio is 4:1. For E502G the octamer/dimer ratio is 1:10 [van den Heuvel 2004]; dimer (2 x 62786, apoVAO, mass spectrometry) [Jin 2008]; monomer (1 x * 62786, apoVAO, mass spectrometry) [Jin 2008]; although apo VAO mainly exists as monomers and dimers, FAD binding promotes the formation of VAO dimers and octamers, the enzyme is dimeric to about 80% [Jin 2008]; octamer (FAD-VAO) [Jin 2008]; homooctamer (8 * 61000, SDS-PAGE) [Ewing 2016a]; homooctamer (8 * 64000, calculated from amino acid sequence) [Ewing 2016a]; dimer (2 * 59000, mutant lacking a loop at the dimer-dimer interface, SDS-PAGE) [Ewing 2016b]; octamer (2 * 61000, wild-type, SDS-PAGE) [Ewing 2016b]
Molecular weight in Penicillium simplicissimum: 65000 Da (8 * 65000, SDS-PAGE) [De Jong 1992]; 520000 Da (gel filtration) [De Jong 1992]; 62915 Da (x * 62915, calculation from nucleotide sequence) [Benen 1998]; 62742 Da (8 * 62742, mutant enzyme H61T, apo-H61T: 15% octamer and 85% dimer, H61T + FAD: 78% octamer + 22% dimer, nanoelectrospray mass spectrometry) [Tahallah 2002]; 63561 Da (8 * 63561, wild-type enzyme, 86% of the enzyme axists as octamer and 14% as dimer, nanoelectrospray mass spectrometry) [Tahallah 2002]; 504700 Da (wild-type enzyme, nanoelectrospray mass spectrometry) [Tahallah 2002]; 62786 Da (1 x * 62786, apoVAO, mass spectrometry) [Jin 2008]; 62790 Da (monomeric apoVAO, mass spectrometry) [Jin 2008]; 125600 Da (dimeric apoVAO, mass spectrometry) [Jin 2008]; 61000 Da (8 * 61000, SDS-PAGE) [Ewing 2016a]; 64000 Da [Ewing 2016a]; 510000 Da (gel filtration) [Ewing 2016a]; 114000 Da (gel filtration, mutant lacking a loop at the dimer-dimer interface) [Ewing 2016b]; 485000 Da (gel filtration, wild-type) [Ewing 2016b]
pH optimum in Penicillium simplicissimum: 9-10.5 [De Jong 1992]; 7-8 (reaction with creosol) [van den Heuvel 2001c]; 6.8 (flavinylation assay at) [Jin 2008]; 7.5 (oxidase assay at) [Jin 2008]
pH range in Penicillium simplicissimum: 7-12 (about 30% of maximal activity at pH 7 and pH 12) [De Jong 1992]; 6-9 (pH 6.0: about 60% of maximal activity, pH 9.0: about 65% of maximal activity, reaction with creosol) [van den Heuvel 2001c]
Temperature optimum in Penicillium simplicissimum: 38 °C [De Jong 1992]; 25 °C (flavinylation and oxidase assay at) [Jin 2008]
Thermal stability in Penicillium simplicissimum: 45 °C (90 min, stable) [De Jong 1992]; 60 °C (45 min, 50% loss of activity) [De Jong 1992]; 54.6 °C (melting temperature) [Ewing 2016a]; 52 °C (mutant Y108F/Y503F, midpoint of unfolding) [Ewing 2017]; 53 °C (mutants Y108F and Y503F, midpoint of unfolding) [Ewing 2017]; 55 °C (wild-type, midpoint of unfolding) [Ewing 2017]
Storage in Penicillium simplicissimum: -20°C or 4°C, in 20% (NH4)2SO4, pH 7.0, stable for several weeks [De Jong 1992]
Oxidation stability in Penicillium simplicissimum: photoreduction of the enzyme in the presence of the competitive inhibitor cinnamyl alcohol gives rise to a complete irreversible bleaching of the flavin spectrum [De Jong 1992]
Crystal structure in Penicillium simplicissimum: crystal structure of the enzyme in the native state and in complexes with the four inhibitors p-cresol, isoeugenol, 2-nitro-p-cresol and heptenyl-phenol [Mattevi 1997a]; crystals of mutant enzyme D170S are grown using hanging-drop vapor diffusion method [van den Heuvel 2000b]; hanging-drop vapor diffusion method, apoenzyme, ADP-complex and holoenzyme. Crystal structure of both the holo and apo form of H61T are highly similar to the structure of the wild-type enzyme [Fraaije 2000]; hanging-drop vapor diffusion method. Crystal structures of mutant enzymes I238T, F454Y, E502G and T505S are highly similar to that of wild-type enzyme [van den Heuvel 2004]; crystals of mutant enzyme D170S/T457E are grown by using the hanging-drop vapor diffusion method [van den Heuvel 2000c]; tyrosine residues Tyr-108 and Tyr-503 are positioned to facilitate deprotonation of substrate's phenol groups [Ewing 2017]
Cloning in Penicillium simplicissimum: mutant enzymes I238T, F454Y, E520G and T505S are overexpressed in Escherichia coli [van den Heuvel 2004]; expressed in the vanillin-tolerant Gram-positive Amycolatopsis spec. HR167 [Overhage 2006]; overexpression of apoVAO in Escherichia coli strain BSV11, which is defective in riboflavin synthesis. Incubation of apoVAO with FAD results in full restoration of enzyme activity dependent on FAD concentration, displaying a hyperbolic relationship, overview [Jin 2008]; expressed in Escherichia coli BL21 cells [Ewing 2016a]; expression in Escherichia coli [Ewing 2018]
Purification in Penicillium simplicissimum: ammonium sulfate precipitation, phenyl Sepharose column chromatography, and hydroxyapatite column chromatography [Ewing 2016a]
Application in Penicillium simplicissimum: synthesis (synthesis of natural vanillin from capsaicin using a two-enzyme system of carboxylesterase from liver and vanillyl-alcohol oxidase) [van den Heuvel 2001a]; synthesis (bienzymatic route from capsaicin to vanillin for biocatalytic production of natural vanillin with carboxyesterase and vanillyl-alcohol oxidase) [van den Heuvel 2001c]; analysis (development of a screening assay for the substrate specificity of para-phenol oxidases based on the detection of hydrogen peroxide using the ferric-xylenol orange complex method) [Ewing 2018]
Names used in Penicillium simplicissimum: VAO [van den Heuvel 2001a, van den Heuvel 2000a, Tahallah 2002, Overhage 2006, Jin 2008, Ewing 2016a, Gygli 2017]; vanillyl-alcohol oxidase [Overhage 2006]; VAOA [Ewing 2016b, Ewing 2017]

Protein in Rhodococcus jostii: RHA1_ro03282 (Q0SBK1) [Colpa 2017, Jin 2007]
Substrates and products in Rhodococcus jostii: vanillyl alcohol + O2 -> vanillin + H2O2 [Colpa 2017, Jin 2007]; 4-(methoxymethyl)phenol + O2 -> ? + H2O2 [Jin 2007]; 4-ethylguaiacol + O2 -> ? + H2O2 [Jin 2007]; 5-indanol + O2 -> ? + H2O2 [Jin 2007]; enzyme also oxidizes eugenol. Poor substrates: vanillylamine, 4-ethylguaiacol [Jin 2007]; vanillylamine + O2 -> ? + H2O2 [Jin 2007]
Cofactors in Rhodococcus jostii: FAD (eugenol oxidase is partly expressed in the apo form, but can be fully flavinylated by the addition of FAD. FAD is covalently linked to residue H390. Protein shows absorption maxima at 365 nm and 441 nm, and shoulders at 313 nm, 394 nm, and 461 nm) [Jin 2007]
KM in Rhodococcus jostii: 0.0021 mM for 4-ethylguaiacol (pH 7.5, 25°C) [Jin 2007]; 0.0023 mM for 4-(Methoxymethyl)phenol (pH 7.5, 25°C) [Jin 2007]; 0.04 mM for Vanillyl alcohol (pH 7.5, 25°C) [Jin 2007]; 0.076 mM for vanillylamine (pH 7.5, 25°C) [Jin 2007]
kcat in Rhodococcus jostii: 0.004 s-1 for 4-(Methoxymethyl)phenol (pH 7.5, 25°C) [Jin 2007]; 0.026 s-1 for 4-ethylguaiacol (pH 7.5, 25°C) [Jin 2007]; 0.26 s-1 for vanillylamine (pH 7.5, 25°C) [Jin 2007]; 12 s-1 for Vanillyl alcohol (pH 7.5, 25°C) [Jin 2007]
kcat/KM in Rhodococcus jostii: 2 mM-1 s-1 for 4-(Methoxymethyl)phenol (pH 7.5, 25°C) [Jin 2007]; 3.4 mM-1 s-1 for vanillylamine (pH 7.5, 25°C) [Jin 2007]; 12 mM-1 s-1 for 4-ethylguaiacol (pH 7.5, 25°C) [Jin 2007]; 300 mM-1 s-1 for Vanillyl alcohol (pH 7.5, 25°C) [Jin 2007]
Subunits in Rhodococcus jostii: dimer (2 * 58000, SDS-PAGE, 2 * 58681, calculated from sequence) [Jin 2007]
Molecular weight in Rhodococcus jostii: 111000 Da (gel filtration) [Jin 2007]
pH range in Rhodococcus jostii: 9-10 (more than 90% of maximum activity) [Jin 2007]
Thermal stability in Rhodococcus jostii: 45 °C (0.0034 mM enzyme in in 20 mm Tris ? HCl, pH 7.5 for 90 min, no inactivation) [Jin 2007]; 60 °C (half-life 30 min, in presence of 3fold excess of FAD half-life 45 min) [Jin 2007]
Cloning in Rhodococcus jostii: expression in Escherichia coli [Jin 2007]
Purification in Rhodococcus jostii: recpombinant enzyme [Jin 2007]
Application in Rhodococcus jostii: synthesis (fusion of eugenol oxidase and 5-hydroxymethylfurfural oxidase to be used for dioxygen-driven, one-pot, two-step cascade reactions to convert vanillyl alcohol into divanillin and eugenol into lignin oligomers. At pH 5.5, the fusdion protein converts 92% of vanillyl alcohol into vanillin (53%) and a higher amount of oligomers (39 %), of which the most dominant product is divanillin) [Colpa 2017]
Names used in Rhodococcus jostii: EUGO [Colpa 2017]; RHA1_ro03282 [Colpa 2017, Jin 2007]

Protein in Methylovorus sp. MP688: MPQ_0130 (E4QP00) (cf. EC 1.1.3.47) [Vinambres 2020]
Substrates and products in Methylovorus sp. MP688: vanillyl alcohol + O2 -> vanillin + H2O2 [Vinambres 2020]
Cofactors in Methylovorus sp. MP688: FAD [Vinambres 2020]
KM in Methylovorus sp. MP688: 0.5 mM for Vanillyl alcohol (pH 7, 25°C) [Vinambres 2020]
kcat in Methylovorus sp. MP688: 19.5 s-1 for Vanillyl alcohol (pH 7, 25°C) [Vinambres 2020]
kcat/KM in Methylovorus sp. MP688: 36.2 mM-1 s-1 for Vanillyl alcohol (pH 7, 25°C) [Vinambres 2020]
Specific activity in Methylovorus sp. MP688: 3.3 µmol/min/mg (recombinant protein, substrate vanillyl alcohol, pH 7.0, 25°C) [Vinambres 2020]
Subunits in Methylovorus sp. MP688: x * 57000, MALDI-TOF [Vinambres 2020]
pH optimum in Methylovorus sp. MP688: 7.5-8 [Vinambres 2020]
pH range in Methylovorus sp. MP688: 10 (5% residual activity) [Vinambres 2020]
Temperature optimum in Methylovorus sp. MP688: 45 °C [Vinambres 2020]
Temperature range in Methylovorus sp. MP688: 25-45 °C (more than 80% of maximum activity) [Vinambres 2020]
pI in Methylovorus sp. MP688: 6.1 (calculated from sequence) [Vinambres 2020]
Thermal stability in Methylovorus sp. MP688: 48 °C (melting temperature) [Vinambres 2020]
Cloning in Methylovorus sp. MP688: expression in Escherichia coli [Vinambres 2020]
Names used in Methylovorus sp. MP688: HMFO [Vinambres 2020]

Protein in Pseudomonas sp. 11/12A: studied in [Vinambres 2020]
Substrates and products in Pseudomonas sp. 11/12A: vanillyl alcohol + O2 -> vanillin + H2O2 [Vinambres 2020]
Cofactors in Pseudomonas sp. 11/12A: FAD [Vinambres 2020]
KM in Pseudomonas sp. 11/12A: 0.2 mM for Vanillyl alcohol (pH 7, 25°C) [Vinambres 2020]
kcat in Pseudomonas sp. 11/12A: 8 s-1 for Vanillyl alcohol (pH 7, 25°C) [Vinambres 2020]
kcat/KM in Pseudomonas sp. 11/12A: 34.3 mM-1 s-1 for Vanillyl alcohol (pH 7, 25°C) [Vinambres 2020]
Specific activity in Pseudomonas sp. 11/12A: 2 µmol/min/mg (recombinant protein, substrate vanillyl alcohol, pH 7.0, 25°C) [Vinambres 2020]
Subunits in Pseudomonas sp. 11/12A: x * 57000, MALDI-TOF [Vinambres 2020]
pH optimum in Pseudomonas sp. 11/12A: 7.5-8 [Vinambres 2020]
pH range in Pseudomonas sp. 11/12A: 9 (complete loss of activity) [Vinambres 2020]
Temperature optimum in Pseudomonas sp. 11/12A: 35-40 °C [Vinambres 2020]
pI in Pseudomonas sp. 11/12A: 6.1 (calculated from sequence) [Vinambres 2020]
Thermal stability in Pseudomonas sp. 11/12A: 40 °C (melting temperature) [Vinambres 2020]
Cloning in Pseudomonas sp. 11/12A: expression in Escherichia coli [Vinambres 2020]
Names used in Pseudomonas sp. 11/12A: HMFO [Vinambres 2020]

Protein in Penicillium simplicissimum CBS 170.90: CBS 170.90 [Overhage 2006]
Substrates and products in Penicillium simplicissimum CBS 170.90: eugenol + O2 + H2O -> coniferyl alcohol + H2O2 [Overhage 2006]

References:
[De Jong 1992] De Jong, E.; van Berkel, W.J.H.; van der Zwan, R.P.; de Bont, J.A.M. Purification and characterization of vanillyl-alcohol oxidase from Penicillium simplicissimum. A novel aromatic alcohol oxidase containing covalently bound FAD (1992), Eur. J. Biochem., 208, 651-657.
[Fraaije 1998a] Fraaije, M.W.; Sjollema, K.A.; Veenhuis, M.; van Berkel, W.J.H. Subcellular localization of vanillyl-alcohol oxidase in Penicillium simplicissimum (1998), FEBS Lett., 422, 65-68.
[Mattevi 1997a] Mattevi, A.; Fraaije, M.W.; Mozzarelli, A.; Olivi, L.; Coda, A.; van Berkel, W.J.H. Crystal structures and inhibitor binding in the octameric flavoenzyme vanillyl-alcohol oxidase: the shape of the active-site cavity controls substrate specificity (1997), Structure, 5, 907-920.
[Benen 1998] Benen, J.A.E.; Sanchez-Torres, P.; Wagemaker, M.J.; Fraaije, M.W.; van Berkel, W.J.; Visser, J. Molecular cloning, sequencing, and heterologous expression of the vaoA gene from Penicillium simplicissimum CBS 170.90 encoding vanillyl-alcohol oxidase (1998), J. Biol. Chem., 273, 7865-7872.
[van den Heuvel 2001a] van den Heuvel, R.H.H.; Laane, C.; van Berkel, W.J.H. Exploring the biocatalytic potential of vanillyl-alcohol oxidase by site-directed mutagenesis (2001), Adv. Synth. Catal., 343, 515-520.
[van den Heuvel 2000a] van den Heuvel, R.H.; Fraaije, M.W.; van Berkel, W.J. Direction of the reactivity of vanillyl-alcohol oxidase with 4-alkylphenols (2000), FEBS Lett., 481, 109-112.
[van den Heuvel 2001c] van den Heuvel, R.H.; Fraaije, M.W.; Laane, C.; van Berkel, W.J. Enzymatic synthesis of vanillin (2001), J. Agric. Food Chem., 49, 2954-2958.
[Fraaije 1999] Fraaije, M.W.; van den Heuvel, R.H.; van Berkel, W.J.; Mattevi, A. Covalent flavinylation is essential for efficient redox catalysis in vanillyl-alcohol oxidase (1999), J. Biol. Chem., 274, 35514-35520.
[van den Heuvel 2000b] van den Heuvel, R.H.; Fraaije, M.W.; Mattevi, A.; van Berkel, W.J. Asp-170 is crucial for the redox properties of vanillyl-alcohol oxidase (2000), J. Biol. Chem., 275, 14799-14808.
[Fraaije 2000] Fraaije, M.W.; van den Heuvel, R.H.; van Berkel, W.J.; Mattevi, A. Structural analysis of flavinylation in vanillyl-alcohol oxidase (2000), J. Biol. Chem., 275, 38654-38658.
[Tahallah 2002] Tahallah, N.; van den Heuvel, R.H.; van den Berg, W.A.; Maier, C.S.; van Berkel, W.J.; Heck, A.J. Cofactor-dependent assembly of the flavoenzyme vanillyl-alcohol oxidase (2002), J. Biol. Chem., 277, 36425-36432.
[van den Heuvel 2004] van den Heuvel, R.H.; van den Berg, W.A.; Rovida, S.; van Berkel, W.J. Laboratory-evolved vanillyl-alcohol oxidase produces natural vanillin (2004), J. Biol. Chem., 279, 33492-33500.
[van den Heuvel 2000c] van den Heuvel, R.H.; Fraaije, M.W.; Ferrer, M.; Mattevi, A.; van Berkel, W.J. Inversion of stereospecificity of vanillyl-alcohol oxidase (2000), Proc. Natl. Acad. Sci. USA, 97, 9455-9460.
[Overhage 2006] Overhage, J.; Steinbuechel, A.; Priefert, H. Harnessing eugenol as a substrate for production of aromatic compounds with recombinant strains of Amycolatopsis sp. HR167 (2006), J. Biotechnol., 125, 369-376.
[Jin 2008] Jin, J.; Mazon, H.; van den Heuvel, R.H.; Heck, A.J.; Janssen, D.B.; Fraaije, M.W. Covalent flavinylation of vanillyl-alcohol oxidase is an autocatalytic process (2008), FEBS J., 275, 5191-5200.
[Ewing 2016a] Ewing, T.A.; Gygli, G.; van Berkel, W.J. A single loop is essential for the octamerization of vanillyl alcohol oxidase (2016), FEBS J., 283, 2546-2559.
[Vinambres 2020] Vinambres, M.; Espada, M.; Martinez, A.T.; Serrano, A. Screening and evaluation of new hydroxymethylfurfural oxidases for furandicarboxylic acid production (2020), Appl. Environ. Microbiol., 86, e00842 .
[Colpa 2017] Colpa, D.I.; Loncar, N.; Schmidt, M.; Fraaije, M.W. Creating oxidase-peroxidase fusion enzymes as a toolbox for cascade reactions (2017), Chembiochem, 18, 2226-2230 .
[Jin 2007] Jin, J.; Mazon, H.; van den Heuvel, R.H.H.; Janssen, D.B.; Fraaije, M.W. Discovery of a eugenol oxidase from Rhodococcus sp. strain RHA1 (2007), FEBS J., 274, 2311-2321 .
[Ewing 2016b] Ewing, T.A.; Gygli, G.; van Berkel, W.J.H. A single loop is essential for the octamerization of vanillyl alcohol oxidase (2016), FEBS J., 283, 2546-2559 .
[Ewing 2017] Ewing, T.A.; Nguyen, Q.T.; Allan, R.C.; Gygli, G.; Romero, E.; Binda, C.; Fraaije, M.W.; Mattevi, A.; van Berkel, W.J.H. Two tyrosine residues, Tyr-108 and Tyr-503, are responsible for the deprotonation of phenolic substrates in vanillyl-alcohol oxidase (2017), J. Biol. Chem., 292, 14668-14679 .
[Ewing 2018] Ewing, T.A.; van Noord, A.; Paul, C.E.; van Berkel, W.J.H. A xylenol orange-based screening assay for the substrate specificity of flavin-dependent para-phenol oxidases (2018), Molecules, 23, 164 .
[Gygli 2017] Gygli, G.; Lucas, M.F.; Guallar, V.; van Berkel, W.J.H. The ins and outs of vanillyl alcohol oxidase Identification of ligand migration paths (2017), PLoS Comput. Biol., 13, e1005787 .